Text mining of the figure suggests these Homo sapiens genes: APC, CD4, STAT3, SMAD2, TRAF2, TRAF5, TRAF6

Caption: Differentiation of T helper (Th17) Cells and Interleukin-17A (IL-17A) signaling pathway. Th17 cells arise from the differentiation of naïve cluster of differentiation 4+ (CD4+) T cells following stimulation by antigen-presenting cells (APCs). This process is driven by the combined action of interleukin-6 (IL-6)and transforming growth factor-beta (TGF-β). IL-6 binds to its receptor (IL-6 receptor, IL-6R), activating the Janus kinase 2/signal transducer and activator of transcription 3 (JAK2/STAT3) signaling pathway and resulting in the phosphorylation of STAT3. Simultaneously, TGF-β engages its receptor to induce the phosphorylation of SMAD2. Once phosphorylated, STAT3 (p-STAT3) and SMAD family member 2 (SMAD2; p-SMAD2) translocate to the nucleus, where they cooperate with the transcription factor retinoic acid receptor-related orphan receptor gamma t (RORγt) to bind the IL-17 promoter and initiate IL-17A transcription. Upon secretion, IL-17A binds to its receptor complex (IL-17RA/IL-17RC), triggering downstream signaling cascades. The intracellular similar expression to fibroblast growth factor genes/IL-17 receptor (SEFIR)domain of the receptor interacts with the SEFIR motif on the nuclear factor kappa B activator 1 (Act1) adaptor protein. Act1 then recruits tumor necrosis factor receptor-associated factor 6 (TRAF6) and TRAF2/5, which bind to its TRAF-binding sites, activating the classical nuclear factor kappa B (NF-κB) and MAPK signaling pathways. These pathways collectively amplify the pro-inflammatory responses mediated by IL-17A. These signaling cascades ultimately contribute to glial cell activation and BBB disruption, key processes in IL-17A-mediated neuro-inflammation
Paper: The Role of IL-17A in Mediating Inflammatory Responses and Progression of Neurodegenerative Diseases. Miao-Yan Zheng, et al. Int J Mol Sci. 2025 Mar;26(6). PMC11941770, F1
Pathway figure: Differentiation of T helper (Th17) Cells and Interleukin-17A (IL-17A) signaling pathway
